NUP98: pathway-derived functional interactions
Reactome functional interaction network. Organism: Homo sapiens.

NUP98 acts on [activation, catalysis, same complex, shared input] KPNB1, RAN.
NUP98 acts on [activation, catalysis] KPNA1.
NUP98 acts on [activation, same complex, shared input] ALYREF, CASC3, EIF4A3, MAGOH, MAGOHB, NCBP1, NCBP2, NXF1, NXF2, NXT1, POLDIP3, RBM8A, RNPS1, SRRM1, UPF3B, XPO1.
NUP98 acts on [activation, shared input] CDC40, CHTOP, DHX38, SARNP, SLU7, SRSF1, SRSF11, SRSF2, SRSF3, SRSF4, SRSF5, SRSF6, SRSF7, SRSF9, THOC1, THOC2, THOC3, THOC5, THOC6, THOC7, U2AF1, U2AF1L4, U2AF2, ZC3H11A.
NUP98 acts on [activation] CPSF1, CPSF2, CPSF3, CPSF4, DDX20, EIF4E, FIP1L1, GEMIN2, GEMIN4, GEMIN5, GEMIN6, GEMIN7, GEMIN8, PHAX, SLBP, SMN1, SNRPB, SNRPD1, SNRPD2, SNRPD3, SNRPE, SNRPF, SNRPG, SNUPN, SYMPK, WDR33.
NUP98 acts on [catalysis, same complex, shared input] AURKB, BIRC5, CDCA8, INCENP, RANBP2.
NUP98 acts on [catalysis, same complex] UBE2I.
NUP98 acts on [catalysis, same reaction] KPNA2.
NUP98 acts on [catalysis] AGO2, GCK, GCKR, HDAC4, HIKESHI, HNRNPC, HSPA1B, IPO8, KPNA3, KPNA4, KPNA5, KPNA7, MDM2, PML, SP100, SUMO1, SUMO2, SUMO3, TOP2A, XPOT.
NUP98 inhibits (-) [inhibition] IRF3, IRF7.
NUP98 is acted on by [catalysis, same complex, shared input] PLK1.
NUP98 is acted on by [catalysis] CCNB1, CCNB2, CDK1, ESPL1, NEK6, NEK9.
NUP98 is acted on by [expression control] CEBPB.
NUP98 is functionally linked, without direction, to [same complex, same reaction, shared input] CDC42, DIAPH2.
NUP98 is functionally linked, without direction, to [same complex, shared input] AAAS, AHCTF1, B9D2, BANF1, BUB1, BUB1B, BUB3, CDC20, CDCA5, CENPA, CENPC, CENPE, CENPF, CENPH, CENPI, CENPK, CENPL, CENPM, CENPN, CENPO, CENPP, CENPQ, CENPS, CENPT, CENPU, CKAP5, CLASP1, CLASP2, CLIP1, DSN1, DYNC1H1, DYNC1I1, DYNC1I2, DYNC1LI1, DYNC1LI2, DYNLL1, DYNLL2, EML4, ERCC6L, HMGA1, ITGB3BP, KIF18A, KIF2A, KIF2B, KIF2C, KNL1, KNTC1, MAD1L1, MAD2L1, MAPRE1, MIS12, NDC1, NDC80, NDE1, NDEL1, NPM1, NSL1, NUDC, NUF2, NUP107, NUP133, NUP153, NUP155, NUP160, NUP188, NUP205, NUP210, NUP214, NUP35, NUP37, NUP42, NUP43, NUP50, NUP54, NUP58, NUP62, NUP85, NUP88, NUP93, PAFAH1B1, PDS5A, PDS5B, PMF1, POM121, POM121C, PPP1CC, PSIP1, RAD21, RAE1, RANGAP1, RCC2, RPS27, SEC13, SEH1L, SGO1, SGO2, SKA1, SKA2, SMC1A, SMC3, SPC24, SPC25, SPDL1, STAG1, STAG2, TAOK1, TNPO1, TPR, WAPL, ZW10, ZWILCH, ZWINT.
NUP98 is functionally linked, without direction, to [same reaction] GLE1, PIAS3.
NUP98 is inhibited by (-) [inhibition] ISG15.